An enzyme class
Reactions measured:
- Formaldehyde + 5,6,7,8-Tetrahydromethanopterin <-> H2O + 5,10-Methylenetetrahydromethanopterin

EC 4.2.1.147, 5,6,7,8-tetrahydromethanopterin hydro-lyase (SABIO-RK enzyme)
Other names: Formaldehyde-activating enzyme
Class: Lyases > Carbon-oxygen lyases > Hydro-lyases